A KEGG ortholog group

[Pathways]
NF-kappa B signaling pathway (map04064)
Phospholipase D signaling pathway (map04072)
Phagosome (map04145)
PI3K-Akt signaling pathway (map04151)
Osteoclast differentiation (map04380)
Platelet activation (map04611)
Neutrophil extracellular trap formation (map04613)
C-type lectin receptor signaling pathway (map04625)
Natural killer cell mediated cytotoxicity (map04650)
B cell receptor signaling pathway (map04662)
Fc epsilon RI signaling pathway (map04664)
Fc gamma R-mediated phagocytosis (map04666)
Tuberculosis (map05152)
Kaposi sarcoma-associated herpesvirus infection (map05167)
Herpes simplex virus 1 infection (map05168)
Epstein-Barr virus infection (map05169)
Coronavirus disease - COVID-19 (map05171)
Viral carcinogenesis (map05203)

[Diseases]
Disorders of adaptive immunity (H02526)

[Functional classification]
KEGG Orthology (KO) > Brite Hierarchies > Protein families: metabolism > Protein kinases
Enzymes > 2. Transferases > 2.7  Transferring phosphorus-containing groups > 2.7.10  Protein-tyrosine kinases > 2.7.10.2  non-specific protein-tyrosine kinase
Protein kinases > Non-receptor tyrosine kinases > SYK family

The ortholog described above: spleen tyrosine kinase
KEGG ortholog K05855
Symbol: SYK
EC: 2.7.10.2

[Genes in model organisms]
Homo sapiens (human): SYK
Mus musculus (house mouse): Syk
Rattus norvegicus (rat): Syk
Danio rerio (zebrafish): syk

[Cross-references]
GO: 0004715 0004716

[References]
Deckert M et al. Coordinated regulation of the tyrosine phosphorylation of Cbl by Fyn and Syk tyrosine kinases. J Biol Chem 273:8867-74 (1998) PMID:9535867
Yagi S et al. Cloning of the cDNA for the deleted syk kinase homologous to ZAP-70 from human basophilic leukemia cell line (KU812). Biochem Biophys Res Commun 200:28-34 (1994) PMID:7513161
